MNXR102118: O antigen polymerase 15 periplasm

Reaction: Undecaprenyl-diphosphate-galactose-rhamnose-mannose-abequose (MNXM1094367) + Undecaprenyl-diphosphate-O-antigene-15x (MNXM148542) = undecaprenyl diphosphate (MNXM1364680) + Undecaprenyl-diphosphate-O-antigene-16x (MNXM148543)
Not balanced or not checked.

The same reaction in each source database:
- BiGG OAP15pp (O antigen polymerase 15 periplasm): H+ + Undecaprenyl diphosphate + Undecaprenyl-diphosphate-O-antigene-16x = Undecaprenyl-diphosphate-galactose-rhamnose-mannose-abequose + Undecaprenyl-diphosphate-O-antigene-15x
